MNXR116209: R281-RXN.c

Reaction: H(+) + cyclohexane-1-carbonyl-CoA + AMP + 2 phosphate = ATP + CoA + cyclohexane-1-carboxylate + H2O
Mass and charge balanced.
EC numbers: 6.2.1

The same reaction in each source database:
- MetaCyc R281-RXN: cyclohexane-1-carboxylate + coenzyme A + ATP + H2O => H+ + cyclohexane-1-carbonyl-CoA + AMP + 2 phosphate
- ModelSEED rxn20702 (R281-RXN.c): H2O + ATP + CoA + Hexahydrobenzoic acid = 2 Phosphate + AMP + 2 H+ + Cyclohexane-1-carboxyl-CoA
